Reaction: selenite (MNXM1157) + 3 NADP(+) (MNXM5) = hydrogenselenide (MNXM1368697) + 3 NADPH (MNXM738702) + 3 H2O (WATER)
Not balanced or not checked.
Compounds:
- selenite (MNXM1157; chebi:18212), O3Se, charge -2, SMILES O=[Se]([O-])[O-]
- NADP(+) (MNXM5; chebi:58349), C21H25N7O17P3, charge -3, SMILES NC(=O)C1=CC=C[N+]([C@@H]2O[C@H](COP(=O)([O-])OP(=O)([O-])OC[C@H]3O[C@@H](N4C=NC5=C4N=CN=C5N)[C@H](OP(=O)([O-])[O-])[C@@H]3O)[C@@H](O)[C@H]2O)=C1
- hydrogenselenide (MNXM1368697; chebi:29317), HSe, charge -1, SMILES [H][Se-]
- NADPH (MNXM738702; chebi:57783), C21H26N7O17P3, charge -4, SMILES NC(=O)C1=CN([C@@H]2O[C@H](COP(=O)([O-])OP(=O)([O-])OC[C@H]3O[C@@H](N4C=NC5=C4N=CN=C5N)[C@H](OP(=O)([O-])[O-])[C@@H]3O)[C@@H](O)[C@H]2O)C=CC1
- H2O (WATER; mnx:WATER), H2O, charge 0, SMILES [H]O[H]

The same reaction in each source database:
- ModelSEED: 3 H2O + 3 NADPH + Selenide = 3 NADP + 10 H+ + Selenite

Names: Hydrogen selenide:NADP+ oxidoreductase; assimilatory sulfite reductase (NADPH)
EC numbers: 1.8.1.2 (assimilatory sulfite reductase (NADPH))
Source identifiers: ModelSEED rxn06418
MetaNetX MNXR135243
